(R)-mevalonate biosynthesis in Solanum lycopersicum (Tomato) (Lycopersicon esculentum)

Class: Metabolic intermediate biosynthesis

Sub-pathway: (R)-mevalonate from acetyl-CoA
Step 3 of 3: 3-hydroxy-3-methylglutaryl-coenzyme A reductase 2, gene HMG2, UniProt P48022, EC 1.1.1.34
  (R)-mevalonate + 2 NADP(+) + CoA = (3S)-3-hydroxy-3-methylglutaryl-CoA + 2 NADPH + 2 H(+) [RHEA:15989]
  Location: Endoplasmic reticulum membrane; Multi-pass membrane protein
